Candidate Homo sapiens genes, from OCR of the figure and alias matching: MCM2, MCM6, KLF4, PGR, SOX17, ESR1, IHH, PTCH1, PTCH2, HAND2, WNT4, BMP2

Caption: SOX17 regulates IHH signaling pathway to govern uterine epithelial–stromal interactions during the window of receptivity
Paper: SOX17 regulates uterine epithelial–stromal cross-talk acting via a distal enhancer upstream of Ihh. Xiaoqiu Wang, et al. Nat Commun. 2018;9:4421. PMC6200785, Fig. 8
Pathway figure: Indian hedgehog homolog signaling pathway
